EC 3.4.22.15: cathepsin L (BRENDA) (part 7 of 22)

Inhibitors (-) (continued):
- 1,3-bis(4-methoxybenzoyl)benzene thiosemicarbazone; Homo sapiens [Parker 2015]
- 1,3-dihydro-pyrrolo[3,4-b]quinoline-2-carbonitrile (IC50: 0.00045 mM); Homo sapiens [Falgueyret 2001]
- 1,4-anhydro-3,5,6-trideoxy-3-([(2S)-3-(1-methylcyclopentyl)-2-[([2-methyl-4-[(methylsulfonyl)amino]phenyl]carbonyl)amino]propanoyl]amino)-L-glycero-hex-2-ulose; Homo sapiens [Ayesa 2009]
- 1,4-anhydro-3,5,6-trideoxy-3-([(2S)-3-(1-methylcyclopentyl)-2-[([3-[(methylsulfonyl)amino]phenyl]carbonyl)amino]propanoyl]amino)-L-glycero-hex-2-ulose; Homo sapiens [Ayesa 2009]
- 1,4-anhydro-3,5,6-trideoxy-3-([(2S)-3-(1-methylcyclopentyl)-2-[([3-methyl-4-[(methylsulfonyl)amino]phenyl]carbonyl)amino]propanoyl]amino)-L-glycero-hex-2-ulose; Homo sapiens [Ayesa 2009]
- 1,4-anhydro-3,5,6-trideoxy-3-([(2S)-3-(1-methylcyclopentyl)-2-[([3-methyl-4-[(phenylsulfonyl)amino]phenyl]carbonyl)amino]propanoyl]amino)-L-glycero-hex-2-ulose; Homo sapiens [Ayesa 2009]
- 1,4-anhydro-3,5,6-trideoxy-3-([(2S)-3-(1-methylcyclopentyl)-2-[([4-[(methylsulfonyl)amino]phenyl]carbonyl)amino]propanoyl]amino)-L-glycero-hex-2-ulose; Homo sapiens [Ayesa 2009]
- 1,4-anhydro-3,5,6-trideoxy-3-([(2S)-3-(1-methylcyclopentyl)-2-[([4-[(phenylsulfonyl)amino]phenyl]carbonyl)amino]propanoyl]amino)-L-glycero-hex-2-ulose; Homo sapiens [Ayesa 2009]
- 1,4-anhydro-3,5,6-trideoxy-3-([(2S)-3-(1-methylcyclopentyl)-2-[([4-[(pyridin-2-ylsulfonyl)amino]phenyl]carbonyl)amino]propanoyl]amino)-L-glycero-hex-2-ulose; Homo sapiens [Ayesa 2009]
- 1,4-anhydro-3,5,6-trideoxy-3-([(2S)-3-(1-methylcyclopentyl)-2-[([4-[(pyridin-3-ylsulfonyl)amino]phenyl]carbonyl)amino]propanoyl]amino)-L-glycero-hex-2-ulose; Homo sapiens [Ayesa 2009]
- 1,4-anhydro-3,5,6-trideoxy-3-([(2S)-3-(1-methylcyclopentyl)-2-[([4-[(pyridin-4-ylsulfonyl)amino]phenyl]carbonyl)amino]propanoyl]amino)-L-glycero-hex-2-ulose; Homo sapiens [Ayesa 2009]
- 1,4-anhydro-3,5,6-trideoxy-3-([(2S)-3-(1-methylcyclopentyl)-2-[([4-[(thiophen-2-ylsulfonyl)amino]phenyl]carbonyl)amino]propanoyl]amino)-L-glycero-hex-2-ulose; Homo sapiens [Ayesa 2009]
- 1,4-anhydro-3,5,6-trideoxy-3-([(2S)-3-(1-methylcyclopentyl)-2-[([4-[methyl(methylsulfonyl)amino]phenyl]carbonyl)amino]propanoyl]amino)-L-glycero-hex-2-ulose; Homo sapiens [Ayesa 2009]
- 1,4-anhydro-3,5,6-trideoxy-3-([(2S)-3-(1-methylcyclopentyl)-2-[([6-[(methylsulfonyl)amino]pyridin-3-yl]carbonyl)amino]propanoyl]amino)-L-glycero-hex-2-ulose; Homo sapiens [Ayesa 2009]
- 1,4-anhydro-3,5,6-trideoxy-3-([(2S)-3-(1-methylcyclopentyl)-2-[([6-[(phenylsulfonyl)amino]pyridin-3-yl]carbonyl)amino]propanoyl]amino)-L-glycero-hex-2-ulose; Homo sapiens [Ayesa 2009]
- 1,4-anhydro-3,5,6-trideoxy-3-[[(2S)-2-([[4-([[(dimethylamino)methyl]sulfonyl]amino)phenyl]carbonyl]amino)-3-(1-methylcyclopentyl)propanoyl]amino]-L-glycero-hex-2-ulose; Homo sapiens [Ayesa 2009]
- 1,4-anhydro-3,5,6-trideoxy-3-[[(2S)-2-[([2-methoxy-4-[(methylsulfonyl)amino]phenyl]carbonyl)amino]-3-(1-methylcyclopentyl)propanoyl]amino]-L-glycero-hex-2-ulose; Homo sapiens [Ayesa 2009]
- 1,4-anhydro-3,5,6-trideoxy-3-[[(2S)-2-[([3-fluoro-4-[(methylsulfonyl)amino]phenyl]carbonyl)amino]-3-(1-methylcyclopentyl)propanoyl]amino]-L-glycero-hex-2-ulose; Homo sapiens [Ayesa 2009]
- 1,4-anhydro-3,5,6-trideoxy-3-[[(2S)-2-[([3-methoxy-4-[(methylsulfonyl)amino]phenyl]carbonyl)amino]-3-(1-methylcyclopentyl)propanoyl]amino]-L-glycero-hex-2-ulose; Homo sapiens [Ayesa 2009]
- 1,4-anhydro-3,5,6-trideoxy-3-[[(2S)-2-[([4-[(ethylsulfonyl)amino]phenyl]carbonyl)amino]-3-(1-methylcyclopentyl)propanoyl]amino]-L-glycero-hex-2-ulose; Homo sapiens [Ayesa 2009]
- 1,4-anhydro-3,5,6-trideoxy-3-[[(2S)-2-[[(4-[[(2,4-dimethyl-1,3-thiazol-5-yl)sulfonyl]amino]phenyl)carbonyl]amino]-3-(1-methylcyclopentyl)propanoyl]amino]-L-glycero-hex-2-ulose; Homo sapiens [Ayesa 2009]
- 1,4-anhydro-3,5,6-trideoxy-3-[[(2S)-2-[[(4-[[(2-fluorophenyl)sulfonyl]amino]phenyl)carbonyl]amino]-3-(1-methylcyclopentyl)propanoyl]amino]-L-glycero-hex-2-ulose; Homo sapiens [Ayesa 2009]
- 1,4-anhydro-3,5,6-trideoxy-3-[[(2S)-2-[[(4-[[(3-fluorophenyl)sulfonyl]amino]phenyl)carbonyl]amino]-3-(1-methylcyclopentyl)propanoyl]amino]-L-glycero-hex-2-ulose; Homo sapiens [Ayesa 2009]
- 1,4-anhydro-3,5,6-trideoxy-3-[[(2S)-2-[[(4-[[(3-methoxyphenyl)sulfonyl]amino]phenyl)carbonyl]amino]-3-(1-methylcyclopentyl)propanoyl]amino]-L-glycero-hex-2-ulose; Homo sapiens [Ayesa 2009]
- 1,4-anhydro-3,5,6-trideoxy-3-[[(2S)-2-[[(4-[[(4-fluorophenyl)sulfonyl]amino]phenyl)carbonyl]amino]-3-(1-methylcyclopentyl)propanoyl]amino]-L-glycero-hex-2-ulose; Homo sapiens [Ayesa 2009]
- 1,4-anhydro-3,5,6-trideoxy-3-[[(2S)-2-[[(4-[[(4-methoxyphenyl)sulfonyl]amino]phenyl)carbonyl]amino]-3-(1-methylcyclopentyl)propanoyl]amino]-L-glycero-hex-2-ulose; Homo sapiens [Ayesa 2009]
- 1,4-anhydro-3,5,6-trideoxy-3-[[(2S)-3-(1-methylcyclopentyl)-2-([[4-([[4-(1-methylethyl)-1,3-thiazol-2-yl]sulfonyl]amino)phenyl]carbonyl]amino)propanoyl]amino]-L-glycero-hex-2-ulose; Homo sapiens [Ayesa 2009]
- 1,4-anhydro-3,5,6-trideoxy-3-[[(2S)-3-(1-methylcyclopentyl)-2-([[4-(methylsulfamoyl)phenyl]carbonyl]amino)propanoyl]amino]-L-glycero-hex-2-ulose; Homo sapiens [Ayesa 2009]
- 1,4-anhydro-3,5,6-trideoxy-3-[[(2S)-3-(1-methylcyclopentyl)-2-[[(4-[[(1-methyl-1H-imidazol-2-yl)sulfonyl]amino]phenyl)carbonyl]amino]propanoyl]amino]-L-glycero-hex-2-ulose; Homo sapiens [Ayesa 2009]
- 1,4-anhydro-3,5,6-trideoxy-3-[[(2S)-3-(1-methylcyclopentyl)-2-[[(4-[[(1-methylethyl)sulfonyl]amino]phenyl)carbonyl]amino]propanoyl]amino]-L-glycero-hex-2-ulose; Homo sapiens [Ayesa 2009]
- 1,4-anhydro-3,5,6-trideoxy-3-[[(2S)-3-(1-methylcyclopentyl)-2-[[(4-[[(2,2,2-trifluoroethyl)sulfonyl]amino]phenyl)carbonyl]amino]propanoyl]amino]-L-glycero-hex-2-ulose; Homo sapiens [Ayesa 2009]
- 1,4-anhydro-3,5,6-trideoxy-3-[[(2S)-3-(1-methylcyclopentyl)-2-[[(4-[[(2-methylphenyl)sulfonyl]amino]phenyl)carbonyl]amino]propanoyl]amino]-L-glycero-hex-2-ulose; Homo sapiens [Ayesa 2009]
- 1,4-anhydro-3,5,6-trideoxy-3-[[(2S)-3-(1-methylcyclopentyl)-2-[[(4-[[(4-methyl-1,3-thiazol-2-yl)sulfonyl]amino]phenyl)carbonyl]amino]propanoyl]amino]-L-glycero-hex-2-ulose; Homo sapiens [Ayesa 2009]
- 1,4-anhydro-3,5,6-trideoxy-3-[[(2S)-3-(1-methylcyclopentyl)-2-[[(4-[[(4-methylpyridin-3-yl)sulfonyl]amino]phenyl)carbonyl]amino]propanoyl]amino]-L-glycero-hex-2-ulose; Homo sapiens [Ayesa 2009]
- 1,4-anhydro-3,5,6-trideoxy-3-[[(2S)-3-(1-methylcyclopentyl)-2-[[(4-[[(5-methyl-1,3-thiazol-2-yl)sulfonyl]amino]phenyl)carbonyl]amino]propanoyl]amino]-L-glycero-hex-2-ulose; Homo sapiens [Ayesa 2009]
- 1,4-anhydro-3,5,6-trideoxy-3-[[(2S)-3-(1-methylcyclopentyl)-2-[[(4-sulfamoylphenyl)carbonyl]amino]propanoyl]amino]-L-glycero-hex-2-ulose; Homo sapiens [Ayesa 2009]
- 1,4-anhydro-3,5,6-trideoxy-3-[[4-methyl-N-(thiophen-3-ylcarbonyl)-L-leucyl]amino]-L-glycero-hex-2-ulose; Homo sapiens [Ayesa 2009]
- 1,4-anhydro-3-[[(2S)-2-[([3-chloro-4-[(methylsulfonyl)amino]phenyl]carbonyl)amino]-3-(1-methylcyclopentyl)propanoyl]amino]-3,5,6-trideoxy-L-glycero-hex-2-ulose; Homo sapiens [Ayesa 2009]
- 1,4-anhydro-3-[[(2S)-2-[([3-chloro-4-[(phenylsulfonyl)amino]phenyl]carbonyl)amino]-3-(1-methylcyclopentyl)propanoyl]amino]-3,5,6-trideoxy-L-glycero-hex-2-ulose; Homo sapiens [Ayesa 2009]
- 1,4-anhydro-3-[[(2S)-2-[([4-[(benzylsulfonyl)amino]phenyl]carbonyl)amino]-3-(1-methylcyclopentyl)propanoyl]amino]-3,5,6-trideoxy-L-glycero-hex-2-ulose; Homo sapiens [Ayesa 2009]
- 1,4-anhydro-3-[[(2S)-2-[([4-[(butylsulfonyl)amino]phenyl]carbonyl)amino]-3-(1-methylcyclopentyl)propanoyl]amino]-3,5,6-trideoxy-L-glycero-hex-2-ulose; Homo sapiens [Ayesa 2009]
- 1,4-anhydro-3-[[(2S)-2-[([4-[(cyclopropylsulfonyl)amino]phenyl]carbonyl)amino]-3-(1-methylcyclopentyl)propanoyl]amino]-3,5,6-trideoxy-L-glycero-hex-2-ulose; Homo sapiens [Ayesa 2009]
- 1,4-anhydro-3-[[(2S)-2-[[(4-[[(2-chloropyridin-3-yl)sulfonyl]amino]phenyl)carbonyl]amino]-3-(1-methylcyclopentyl)propanoyl]amino]-3,5,6-trideoxy-L-glycero-hex-2-ulose; Homo sapiens [Ayesa 2009]
- 1,4-anhydro-3-[[(2S)-2-[[(4-[[(2-cyanophenyl)sulfonyl]amino]phenyl)carbonyl]amino]-3-(1-methylcyclopentyl)propanoyl]amino]-3,5,6-trideoxy-L-glycero-hex-2-ulose; Homo sapiens [Ayesa 2009]
- 1,4-anhydro-3-[[(2S)-2-[[(4-[[(3-cyanophenyl)sulfonyl]amino]phenyl)carbonyl]amino]-3-(1-methylcyclopentyl)propanoyl]amino]-3,5,6-trideoxy-L-glycero-hex-2-ulose; Homo sapiens [Ayesa 2009]
- 1,4-anhydro-3-[[(2S)-2-[[(4-[[(4-cyanophenyl)sulfonyl]amino]phenyl)carbonyl]amino]-3-(1-methylcyclopentyl)propanoyl]amino]-3,5,6-trideoxy-L-glycero-hex-2-ulose; Homo sapiens [Ayesa 2009]
- 1,4-anhydro-3-[[(2S)-2-[[(4-[[(cyclohexylmethyl)sulfonyl]amino]phenyl)carbonyl]amino]-3-(1-methylcyclopentyl)propanoyl]amino]-3,5,6-trideoxy-L-glycero-hex-2-ulose; Homo sapiens [Ayesa 2009]
- 1- (L-trans-epoxysuccinyl-leucylamino)-4-guanidinobutane (i.e. E-64, 0.1 mM, complete loss of activity); Apostichopus japonicus [Zhu 2008a]
- 1-cyano-3-azetidinyl cyclohexylmethyl ether (IC50: 0.00001 mM); Homo sapiens [Falgueyret 2001]
- 1-cyanoazetidine (IC50: 0.00043 mM); Homo sapiens [Falgueyret 2001]
- 1-cyanopyrrolidine (IC50: 0.004 mM); Homo sapiens [Falgueyret 2001]
- 1-N-[3,5-bis (trifluoromethyl) phenyl]-2-N-(1-ethynylcyclohexyl) benzene-1,2-dicarboxamide; Fasciola hepatica [Hernandez Alvarez 2015]
- 1-naphthalenesulfonyl-Ile-Trp-aldehyde (cathepsin L inhibitor); Homo sapiens [Zheng 2009]
- 1-naphthalenesulfonyl-Ile-Trp-aldehyde (selective intra- and extracellular cathepsin L inhibitor); Homo sapiens [Lankelma 2010]
- 1-naphthalenesulfonyl-Ile-Trp-CHO (reversible inhibitor of cathepsin L); Rattus norvegicus [Wang 2013]
- 1-nathalenesulfonyl-Ile-Trp-CHO (treatment of cells results in suppression of cellular proliferation and the induction of a cell death with no detecable caspase-3 activation or DNA fragmentation. Cell death is associated with increased accumulation of cathepsin D, cellular vacuolization, expression of the mannose 6-phosphate recepto, and the autophagy marker LC-II); Homo sapiens [Zheng 2008]
- 2,3,7,8-tetrachlorodibenzodioxin (treatment of cells results in resistance to apoptosis, increased expression of the tumor marker cathepsin L, and a high degree of invasiveness); Mus musculus [Biswas 2008]
- 2,6-dimethoxy-4-[4-(4-phenoxyphenyl)-5-phenyl-1H-imidazol-2-yl]phenol; Homo sapiens, Trypanosoma brucei brucei [Jefferson 2016]
- 2,6-dimethoxy-4-[4-(4-phenoxyphenyl)-5-phenyl-1H-imidazol-2-yl]phenol (the compound shows significant inhibitory activity against rhodesain, but displays poor antitrypanosomal activity at 0.020 mM); Trypanosoma brucei rhodesiense [Jefferson 2016]
- 2,6-dimethoxy-4-[5-phenyl-4-[4-(phenylsulfanyl)phenyl]-1H-imidazol-2-yl]phenol; Homo sapiens, Trypanosoma brucei brucei, Trypanosoma brucei rhodesiense [Jefferson 2016]
- 2-(1,3-benzodioxol-5-yl)-5-phenyl-4-[4-(phenylsulfanyl)phenyl]-1H-imidazole; Homo sapiens, Trypanosoma brucei brucei, Trypanosoma brucei rhodesiense [Jefferson 2016]
- 2-(3,4-dihydroquinolin-1(2H)-yl)-2-oxoethyl 2-[(2S)-2-[(tert-butoxycarbonyl)amino]-3-(1H-indol-3-yl)propanoyl]hydrazinecarboxylate (unreactive to transesterification by cysteine and dithiothreitol nucleophiles. Inhibitor remains intact for greater than 24 h when incubated with cathepsin L under stoichiometric conditions, and in the presence of assay buffer); Homo sapiens [Myers 2008]
- 2-(3,4-dimethoxyphenyl)-5-phenyl-4-[4-(phenylsulfanyl)phenyl]-1H-imidazole; Homo sapiens, Trypanosoma brucei brucei, Trypanosoma brucei rhodesiense [Jefferson 2016]
- 2-(4-methoxyphenyl)-4-[8-[2-(4-methoxyphenyl)-4-phenyl-1H-imidazol-5-yl]dibenzo[b,d]furan-2-yl]-5-phenyl-1H-imidazole; Homo sapiens, Trypanosoma brucei brucei, Trypanosoma brucei rhodesiense [Jefferson 2016]
- 2-(4-methoxyphenyl)-5-phenyl-4-[4-(phenylsulfanyl)phenyl]-1H-imidazole; Homo sapiens, Trypanosoma brucei brucei, Trypanosoma brucei rhodesiense [Jefferson 2016]
- 2-([4-benzyl-5-(pyridin-4-yl)-4H-1,2,4-triazol-3-yl]sulfanyl)-1-(1,2,3,4-tetrahydroquinolin-1-yl)ethan-1-one; Fasciola hepatica [Hernandez Alvarez 2015]
- 2-(acetylamino)-N-[4-(6-[[2-(acetylamino)benzoyl]amino]-1H-benzimidazol-2-yl)phenyl]benzamide; Homo sapiens, Trypanosoma brucei brucei, Trypanosoma brucei rhodesiense [Jefferson 2016]
- 2-(furan-2-yl)-4-[8-[2-(furan-2-yl)-4-phenyl-1H-imidazol-5-yl]dibenzo[b,d]furan-2-yl]-5-phenyl-1H-imidazole; Homo sapiens, Trypanosoma brucei brucei, Trypanosoma brucei rhodesiense [Jefferson 2016]
- 2-[bis(3-bromophenyl)methylidene]-N-ethylhydrazinecarbothioamide; Homo sapiens [Kishore Kumar 2010]
- 2-[bis(3-bromophenyl)methylidene]-N-phenylhydrazinecarbothioamide; Homo sapiens [Kishore Kumar 2010]
- 2-[bis(3-fluorophenyl)methylidene]hydrazinecarbothioamide; Homo sapiens [Kishore Kumar 2010]
- 2-[bis(4-bromophenyl)methylidene]hydrazinecarbothioamide; Homo sapiens [Kishore Kumar 2010]
- 2-[bis(4-fluorophenyl)methylidene]hydrazinecarbothioamide; Homo sapiens [Kishore Kumar 2010]
- 2-[cyclohexyl(methyl)amino]-4H-3,1-benzothiazin-4-one (selective towards cathepsin L over cathepsin G, chymotrypsin, trypsin, human angiotensin-converting enzyme, human leukocyte elastase, acetylcholinesterase); Homo sapiens [Haecker 2009]
- 2-cyano-4-(2-hydroxyethoxy)-N-methyl-6-[(spiro[3.5]non-7-ylmethyl)amino]pyrimidine-5-carboxamide; Homo sapiens [Irie 2008c]
- 2-cyano-4-(cyclohexylamino)-N-(2-phenylethyl)pyrimidine-5-carboxamide; Homo sapiens [Irie 2008b]
- 2-cyano-4-(cyclohexylmethoxy)-N-(2-phenylethyl)pyrimidine-5-carboxamide; Homo sapiens [Irie 2008b]
- 2-cyano-4-[(1,4-dioxaspiro[4.5]dec-8-ylmethyl)amino]-N-methyl-6-[(1-methylpiperidin-4-yl)methoxy]pyrimidine-5-carboxamide; Homo sapiens [Irie 2008c]
- 2-cyano-4-[(2-cyclopentylethyl)amino]-N-methyl-6-[(1-methylpiperidin-4-yl)methoxy]pyrimidine-5-carboxamide; Homo sapiens [Irie 2008c]
- 2-cyano-4-[(6,8-dioxaspiro[3.5]non-7-ylmethyl)amino]-N-methyl-6-[(1-methylpiperidin-4-yl)methoxy]pyrimidine-5-carboxamide; Homo sapiens [Irie 2008c]
- 2-cyano-4-[(cyclohexylmethyl)(methyl)amino]-N-(2-phenylethyl)pyrimidine-5-carboxamide; Homo sapiens [Irie 2008b]
- 2-cyano-4-[(cyclohexylmethyl)amino]-N-(2-phenylethyl)pyrimidine-5-carboxamide; Homo sapiens [Irie 2008b]
- 2-cyano-4-[2-(1-methylpiperidin-4-yl)ethoxy]-N-(2-phenylethyl)-6-[(spiro[2.5]oct-6-ylmethyl)amino]pyrimidine-5-carboxamide; Homo sapiens [Irie 2008b]
- 2-cyano-4-[[(4,4-difluorocyclohexyl)methyl]amino]-N-(2-phenylethyl)pyrimidine-5-carboxamide; Homo sapiens [Irie 2008b]
- 2-cyano-4-[[(4,4-dimethylcyclohexyl)methyl]amino]-N-(2-phenylethyl)pyrimidine-5-carboxamide; Homo sapiens [Irie 2008b]
- 2-cyano-4-[[1-(2-hydroxyethyl)piperidin-4-yl]methoxy]-N-methyl-6-[(spiro[3.5]non-7-ylmethyl)amino]pyrimidine-5-carboxamide; Homo sapiens [Irie 2008c]
- 2-cyano-N-(1-methyl-4-phenylpiperidin-4-yl)-4-[(spiro[2.5]oct-6-ylmethyl)amino]pyrimidine-5-carboxamide; Homo sapiens [Irie 2008b]
- 2-cyano-N-(2-phenylethyl)-4-[(spiro[2.5]oct-6-ylmethyl)amino]pyrimidine-5-carboxamide; Homo sapiens [Irie 2008b]
- 2-cyano-N-(4,5-dimethoxybiphenyl-2-yl)-4-[(spiro[2.5]oct-6-ylmethyl)amino]pyrimidine-5-carboxamide; Homo sapiens [Irie 2008b]
- 2-cyano-N-[(1-methyl-4-phenylpiperidin-4-yl)methyl]-4-[(spiro[2.5]oct-6-ylmethyl)amino]pyrimidine-5-carboxamide; Homo sapiens [Irie 2008b]
- 2-cyano-N-[(1R)-2-pyridin-2-yl-1-(pyrrolidin-1-ylmethyl)ethyl]-4-[(spiro[2.5]oct-6-ylmethyl)amino]pyrimidine-5-carboxamide; Homo sapiens [Irie 2008b]
- 2-cyano-N-[5-[(1-methylpiperidin-4-yl)oxy]biphenyl-2-yl]-4-[(spiro[2.5]oct-6-ylmethyl)amino]pyrimidine-5-carboxamide; Homo sapiens [Irie 2008b]
- 2-cyano-N-methyl-4-(piperidin-4-ylmethoxy)-6-[(spiro[3.5]non-7-ylmethyl)amino]pyrimidine-5-carboxamide; Homo sapiens [Irie 2008c]
- 2-cyano-N-methyl-4-[(1-methylpiperidin-4-yl)methoxy]-6-[(spiro[3.5]non-7-ylmethyl)amino]pyrimidine-5-carboxamide; Homo sapiens [Irie 2008c]
- 2-cyano-N-methyl-4-[(1-methylpiperidin-4-yl)methoxy]-6-[(spiro[4.5]dec-8-ylmethyl)amino]pyrimidine-5-carboxamide; Homo sapiens [Irie 2008c]
- 2-cyano-N-methyl-4-[(spiro[3.5]non-7-ylmethyl)amino]-6-[(2,2,6,6-tetramethylpiperidin-4-yl)oxy]pyrimidine-5-carboxamide; Homo sapiens [Irie 2008c]
- 2-cyano-N-methyl-4-[2-(1-methylpiperidin-4-yl)ethoxy]-6-[(spiro[2.5]oct-6-ylmethyl)amino]pyrimidine-5-carboxamide; Homo sapiens [Irie 2008b, Irie 2008c]
- 2-cyano-N-methyl-4-[2-(1-methylpiperidin-4-yl)ethoxy]-6-[(spiro[3.5]non-7-ylmethyl)amino]pyrimidine-5-carboxamide; Homo sapiens [Irie 2008c]
- 2-cyano-N-methyl-4-[[1-(1-methylethyl)piperidin-4-yl]methoxy]-6-[(spiro[3.5]non-7-ylmethyl)amino]pyrimidine-5-carboxamide; Homo sapiens [Irie 2008c]
- 2-furancarbonyl-leucyl-leucyl-leucinal; Rattus norvegicus [Ito 2009]
- 2-mercaptoethanol (50% activity at 2 mM); Hypophthalmichthys molitrix [Liu 2006b]
- 2RS,3RS)-2-benzyl-3-ethyl-1-[N-(benzyloxycarbonyl)-glycyl-(S)-prolyl]aziridine-2,3-dicarboxylate; Homo sapiens [Vicik 2006]
- 3-(benzyloxy)-1-cyanoazetidine (IC50: 0.00001 mM); Homo sapiens [Falgueyret 2001]
- 3-(hydroxyimino)masticadienoic acid (competitive inhibition); Homo sapiens [Ramalho 2014]
- 3-(hydroxyimino)oleanolic acid (competitive inhibition); Homo sapiens [Ramalho 2014]
- 3-[(benzyloxy)methyl]-1-cyanopyrrolidine (IC50: 0.00015 mM); Homo sapiens [Falgueyret 2001]
- 3-[(E)-(4-[[4-([2-[([[3-cyclohexyl-N-(morpholin-4-ylcarbonyl)-L-alanyl]amino][(6-[(2Z)-2-[(2E,4E,6Z)-7-(1-ethyl-3,3-dimethyl-5-sulfo-2,3-dihydro-1H-indol-2-yl)hepta-2,4,6-trien-1-ylidene]-3,3-dimethyl-5-sulfo-2,3-dihydro-1H-indol-1-yl]hexanoyl)amino]acetyl)amino]ethyl]amino)-4-oxobutyl](methyl)amino]phenyl)diazenyl]-7-(diethylamino)-5-phenylphenazin-5-ium; Homo sapiens [Dana 2019]
- 3-[[(2S)-2-[([3-acetyl-4-[(methylsulfonyl)amino]phenyl]carbonyl)amino]-3-(1-methylcyclopentyl)propanoyl]amino]-1,4-anhydro-3,5,6-trideoxy-L-glycero-hex-2-ulose; Homo sapiens [Ayesa 2009]
- 3-[[(2S)-2-[[(4-[[(4-aminophenyl)sulfonyl]amino]phenyl)carbonyl]amino]-3-(1-methylcyclopentyl)propanoyl]amino]-1,4-anhydro-3,5,6-trideoxy-L-glycero-hex-2-ulose; Homo sapiens [Ayesa 2009]
- 3-[[2-cyano-7-(2-cyclohexylethyl)-7H-pyrrolo[2,3-d]pyrimidin-6-yl]methoxy]benzamide (pyrrolopyrimidine inhibitor by modification of the P3 moieties); Homo sapiens [Irie 2008a]
- 3-benzoylbenzhydrol thiosemicarbazone; Homo sapiens [Parker 2015]
- 3-chloro-N-[(2S)-3-(3-chlorophenyl)-1-[(cyanomethyl)amino]-1-oxopropan-2-yl]benzamide (pH and temperature not specified in the publication); Homo sapiens [Asaad 2009]
- 3-epiursolic acid (competitive inhibition); Homo sapiens [Ramalho 2014]
- 3-hydroxyolean-12-en-28-oic acid (competitive inhibition); Homo sapiens [Ramalho 2014]
- 3-hydroxyurs-12-en-28-oic acid (competitive inhibition); Homo sapiens [Ramalho 2014]
- 3-oxo-urs-12-en-28-oic acid (noncompetitive inhibitor); Leishmania mexicana [de Sousa 2015]
- 3-oxoolean-12-en-28-oic acid (competitive inhibition); Homo sapiens [Ramalho 2014]
- 3-oxours-12-en-28-oic acid (competitive inhibition); Homo sapiens [Ramalho 2014]
- 4,4'-[methanediylbis(1H-benzimidazole-5,2-diyl)]dianiline; Homo sapiens, Trypanosoma brucei brucei [Jefferson 2016]
- 4,4'-[methanediylbis(1H-benzimidazole-5,2-diyl)]dianiline (has H-bond and steric interactions with Cys 25 of rhodesain's catalytic triad as well as residues Leu67 and Met68 while its dianiline motifs have steric interactions with Gly64 and Leu160); Trypanosoma brucei rhodesiense [Jefferson 2016]
- 4-(2,5-dimethyl-1H-pyrrol-1-yl)-N'-(5-methyl-3-phenyl-1,2-oxazole-4-carbonyl)benzohydrazide; Fasciola hepatica [Hernandez Alvarez 2015]
- 4-(4-[8-[2-(4-carboxyphenyl)-4-phenyl-1H-imidazol-5-yl]dibenzo[b,d]furan-2-yl]-5-phenyl-1H-imidazol-2-yl)benzoic acid; Homo sapiens, Trypanosoma brucei brucei, Trypanosoma brucei rhodesiense [Jefferson 2016]
- 4-(4-[8-[2-(4-hydroxyphenyl)-4-phenyl-1H-imidazol-5-yl]dibenzo[b,d]furan-2-yl]-5-phenyl-1H-imidazol-2-yl)phenol; Homo sapiens, Trypanosoma brucei brucei, Trypanosoma brucei rhodesiense [Jefferson 2016]
- 4-[(1-acetylpiperidin-4-yl)methoxy]-2-cyano-N-methyl-6-[(spiro[3.5]non-7-ylmethyl)amino]pyrimidine-5-carboxamide; Homo sapiens [Irie 2008c]
- 4-[(E)-benzylideneamino]-N-[4-[6-([4-[(E)-benzylideneamino]benzoyl]amino)-1H-benzimidazol-2-yl]phenyl]benzamide; Homo sapiens, Trypanosoma brucei brucei [Jefferson 2016]
- 4-[(E)-benzylideneamino]-N-[4-[6-([4-[(E)-benzylideneamino]benzoyl]amino)-1H-benzimidazol-2-yl]phenyl]benzamide (the compound shows significant inhibitory activity against rhodesain, but displays poor antitrypanosomal activity at 0.020 mM); Trypanosoma brucei rhodesiense [Jefferson 2016]
- 4-[2-(1-methylpiperidin-4-yl)ethoxy]-6-[(spiro[2.5]oct-6-ylmethyl)amino]pyrimidine-2-carbonitrile; Homo sapiens [Irie 2008b]
- 4-[4-(5,5-dioxidodibenzo[b,d]thiophen-2-yl)-5-phenyl-1H-imidazol-2-yl]-2,6-dimethoxyphenol; Homo sapiens, Trypanosoma brucei brucei, Trypanosoma brucei rhodesiense [Jefferson 2016]
- 4-[4-(benzyloxy)phenyl]-3-([(4-methylphenyl)methyl]sulfanyl)-4,5-dihydro-1H-1,2,4-triazol-5-one; Fasciola hepatica [Hernandez Alvarez 2015]
- 4-[5-(4-[[2-(4-aminophenyl)-1H-benzimidazol-6-yl]oxy]phenoxy)-1H-benzimidazol-2-yl]aniline; Homo sapiens, Trypanosoma brucei brucei, Trypanosoma brucei rhodesiense [Jefferson 2016]
- 4-[5-phenyl-4-[4-(phenylsulfanyl)phenyl]-1H-imidazol-2-yl]phenol; Homo sapiens, Trypanosoma brucei brucei, Trypanosoma brucei rhodesiense [Jefferson 2016]
- 4-[8-(2,4-diphenyl-1H-imidazol-5-yl)dibenzo[b,d]furan-2-yl]-2,5-diphenyl-1H-imidazole); Homo sapiens, Trypanosoma brucei brucei, Trypanosoma brucei rhodesiense [Jefferson 2016]
- 4-[[2-cyano-7-(2-cyclohexylethyl)-7H-pyrrolo[2,3-d]pyrimidin-6-yl]methoxy]benzamide (pyrrolopyrimidine inhibitor by modification of the P3 moieties); Homo sapiens [Irie 2008a]
- 4-[[2-cyano-7-(2-cyclohexylethyl)-7H-pyrrolo[2,3-d]pyrimidin-6-yl]methoxy]benzoic acid (pyrrolopyrimidine inhibitor by modification of the P3 moieties); Homo sapiens [Irie 2008a]
- 4-amino-N-(4-[6-[(4-aminobenzoyl)amino]-1H-benzimidazol-2-yl]phenyl)benzamide; Homo sapiens, Trypanosoma brucei brucei [Jefferson 2016]
- 4-amino-N-(4-[6-[(4-aminobenzoyl)amino]-1H-benzimidazol-2-yl]phenyl)benzamide (the compound shows significant inhibitory activity against rhodesain, but displays poor antitrypanosomal activity at 0.020 mM); Trypanosoma brucei rhodesiense [Jefferson 2016]
- 4-bromophenyl (1E,3S)-3-([N-[(benzyloxy)carbonyl]-L-phenylalanyl]amino)-5-methylhex-1-ene-1-sulfonate (i.e. KD-1); Homo sapiens [Dana 2019]
- 4-bromophenyl (S,E)-3-((S)-2-((((4-ethynylbenzyl)oxy)carbonyl)amino)-3-phenylpropanamido)-5-methylhex-1-ene-1-sulfonate (i.e. KDP-1, in vivo inhibition of cathepsin L. Inhibition of cathepsin L compared to other cathepsins, overview); Homo sapiens [Dana 2019]
- 5,5'-dithiobis(2-nitrobenzoic acid); Cyprinus carpio, Rattus norvegicus [Aranishi 1997, Kirschke 1977]
- 5-bromo-4-[2-(1-methylpiperidin-4-yl)ethoxy]-6-[(spiro[2.5]oct-6-ylmethyl)amino]pyrimidine-2-carbonitrile; Homo sapiens [Irie 2008b]
- 5-phenyl-4-[4-(phenylsulfanyl)phenyl]-2-(2,4,5-trimethoxyphenyl)-1H-imidazole; Homo sapiens, Trypanosoma brucei brucei [Jefferson 2016]
- 5-phenyl-4-[4-(phenylsulfanyl)phenyl]-2-(2,4,5-trimethoxyphenyl)-1H-imidazole (the compound shows significant inhibitory activity against rhodesain, but displays poor antitrypanosomal activity at 0.020 mM); Trypanosoma brucei rhodesiense [Jefferson 2016]
- 5-phenyl-4-[4-(phenylsulfanyl)phenyl]-2-(3,4,5-trimethoxyphenyl)-1H-imidazole; Homo sapiens, Trypanosoma brucei brucei, Trypanosoma brucei rhodesiense [Jefferson 2016]
- 6-(4-chlorobenzyl)-7-(2,2-dimethylpropyl)-7H-pyrrolo[2,3-d]pyrimidine-2-carbonitrile (pyrrolopyrimidine inhibitor by modification of the P2 moieties); Homo sapiens [Irie 2008a]
- 6-(4-chlorobenzyl)-7-(2-cycloheptylethyl)-7H-pyrrolo[2,3-d]pyrimidine-2-carbonitrile (pyrrolopyrimidine inhibitor by modification of the P2 moieties); Homo sapiens [Irie 2008a]
- 6-(4-chlorobenzyl)-7-(2-cyclohexylethyl)-7H-pyrrolo[2,3-d]pyrimidine-2-carbonitrile (pyrrolopyrimidine inhibitor by modification of the P2 moieties); Homo sapiens [Irie 2008a]
- 6-(4-chlorobenzyl)-7-(2-cyclooctylethyl)-7H-pyrrolo[2,3-d]pyrimidine-2-carbonitrile (pyrrolopyrimidine inhibitor by modification of the P2 moieties); Homo sapiens [Irie 2008a]
- 6-(4-chlorobenzyl)-7-(2-cyclopentylethyl)-7H-pyrrolo[2,3-d]pyrimidine-2-carbonitrile (pyrrolopyrimidine inhibitor by modification of the P2 moieties); Homo sapiens [Irie 2008a]
- 6-(4-chlorobenzyl)-7-(2-phenylethyl)-7H-pyrrolo[2,3-d]pyrimidine-2-carbonitrile (pyrrolopyrimidine inhibitor by modification of the P2 moieties); Homo sapiens [Irie 2008a]
- 6-(4-chlorobenzyl)-7-(2-piperidin-1-ylethyl)-7H-pyrrolo[2,3-d]pyrimidine-2-carbonitrile (pyrrolopyrimidine inhibitor by modification of the P2 moieties); Homo sapiens [Irie 2008a]
- 6-(4-chlorobenzyl)-7-(3,3-dimethylbutyl)-7H-pyrrolo[2,3-d]pyrimidine-2-carbonitrile (pyrrolopyrimidine inhibitor by modification of the P2 moieties); Homo sapiens [Irie 2008a]
- 6-(4-chlorobenzyl)-7-(3-cyclohexylpropyl)-7H-pyrrolo[2,3-d]pyrimidine-2-carbonitrile (pyrrolopyrimidine inhibitor by modification of the P2 moieties); Homo sapiens [Irie 2008a]
- 6-(4-chlorobenzyl)-7-(4,4-dimethylpentyl)-7H-pyrrolo[2,3-d]pyrimidine-2-carbonitrile (pyrrolopyrimidine inhibitor by modification of the P2 moieties); Homo sapiens [Irie 2008a]
- 6-(4-chlorobenzyl)-7-(cyclohexylmethyl)-7H-pyrrolo[2,3-d]pyrimidine-2-carbonitrile (pyrrolopyrimidine inhibitor by modification of the P2 moieties); Homo sapiens [Irie 2008a]
- 6-(4-chlorobenzyl)-7-[2-(3-chlorophenyl)ethyl]-7H-pyrrolo[2,3-d]pyrimidine-2-carbonitrile (pyrrolopyrimidine inhibitor by modification of the P2 moieties); Homo sapiens [Irie 2008a]
- 6-(4-chlorobenzyl)-7-[2-(4-chlorophenyl)ethyl]-7H-pyrrolo[2,3-d]pyrimidine-2-carbonitrile (pyrrolopyrimidine inhibitor by modification of the P2 moieties); Homo sapiens [Irie 2008a]
- 6-[[4-(1-acetyl-1,2,3,6-tetrahydropyridin-4-yl)phenoxy]methyl]-7-(2-cyclohexylethyl)-7H-pyrrolo[2,3-d]pyrimidine-2-carbonitrile (pyrrolopyrimidine inhibitor by modification of the P3 moieties); Homo sapiens [Irie 2008a]
- 6-[[4-(1-acetylpiperidin-4-yl)phenoxy]methyl]-7-(2-cyclohexylethyl)-7H-pyrrolo[2,3-d]pyrimidine-2-carbonitrile (pyrrolopyrimidine inhibitor by modification of the P3 moieties); Homo sapiens [Irie 2008a]
- 6-[[4-(4-acetyl-1,4-diazepan-1-yl)phenoxy]methyl]-7-(2-cyclohexylethyl)-7H-pyrrolo[2,3-d]pyrimidine-2-carbonitrile; Homo sapiens [Irie 2008d]
- 6-[[4-(4-acetylpiperazin-1-yl)-2-fluorophenoxy]methyl]-7-(2-cyclohexylethyl)-7H-pyrrolo[2,3-d]pyrimidine-2-carbonitrile; Homo sapiens, Rattus norvegicus [Irie 2008d]
- 6-[[4-(4-acetylpiperazin-1-yl)-3-fluorophenoxy]methyl]-7-(2-cyclohexylethyl)-7H-pyrrolo[2,3-d]pyrimidine-2-carbonitrile; Homo sapiens [Irie 2008d]
- 6-[[4-(4-acetylpiperazin-1-yl)phenoxy]methyl]-7-(2-cycloheptylethyl)-7H-pyrrolo[2,3-d]pyrimidine-2-carbonitrile; Homo sapiens [Irie 2008d]
- 6-[[4-(4-acetylpiperazin-1-yl)phenoxy]methyl]-7-(2-cyclohexylethyl)-7H-pyrrolo[2,3-d]pyrimidine-2-carbonitrile; Homo sapiens, Rattus norvegicus [Irie 2008d]
- 6-[[4-(4-acetylpiperazin-1-yl)phenoxy]methyl]-7-(2-cyclohexylethyl)-7H-pyrrolo[2,3-d]pyrimidine-2-carbonitrile (pyrrolopyrimidine inhibitor by modification of the P3 moieties); Homo sapiens [Irie 2008a]
- 6-[[4-(4-acetylpiperazin-1-yl)phenoxy]methyl]-7-(2-cyclopentylethyl)-7H-pyrrolo[2,3-d]pyrimidine-2-carbonitrile; Homo sapiens [Irie 2008d]
- 6-[[4-(4-acetylpiperazin-1-yl)phenoxy]methyl]-7-[2-(4,4-difluorocyclohexyl)ethyl]-7H-pyrrolo[2,3-d]pyrimidine-2-carbonitrile; Homo sapiens, Rattus norvegicus [Irie 2008d]
- 6-[[4-(4-acetylpiperazin-1-yl)phenoxy]methyl]-7-[2-(4-chlorophenyl)ethyl]-7H-pyrrolo[2,3-d]pyrimidine-2-carbonitrile; Homo sapiens [Irie 2008d]
- 7-(2-cyclohexylethyl)-6-(4-methoxybenzyl)-7H-pyrrolo[2,3-d]pyrimidine-2-carbonitrile (pyrrolopyrimidine inhibitor by modification of the P3 moieties); Homo sapiens [Irie 2008a]
- 7-(2-cyclohexylethyl)-6-(cyclohexylmethyl)-7H-pyrrolo[2,3-d]pyrimidine-2-carbonitrile (pyrrolopyrimidine inhibitor by modification of the P3 moieties); Homo sapiens [Irie 2008a]
- 7-(2-cyclohexylethyl)-6-(phenoxymethyl)-7H-pyrrolo[2,3-d]pyrimidine-2-carbonitrile (pyrrolopyrimidine inhibitor by modification of the P3 moieties); Homo sapiens [Irie 2008a]
- 7-(2-cyclohexylethyl)-6-[(phenylamino)methyl]-7H-pyrrolo[2,3-d]pyrimidine-2-carbonitrile (pyrrolopyrimidine inhibitor by modification of the P3 moieties); Homo sapiens [Irie 2008a]
- 7-(2-cyclohexylethyl)-6-[(pyridin-2-yloxy)methyl]-7H-pyrrolo[2,3-d]pyrimidine-2-carbonitrile (pyrrolopyrimidine inhibitor by modification of the P3 moieties); Homo sapiens [Irie 2008a]
- 7-(2-cyclohexylethyl)-6-[(pyridin-2-ylsulfanyl)methyl]-7H-pyrrolo[2,3-d]pyrimidine-2-carbonitrile (pyrrolopyrimidine inhibitor by modification of the P3 moieties); Homo sapiens [Irie 2008a]
- 7-(2-cyclohexylethyl)-6-[[methyl(phenyl)amino]methyl]-7H-pyrrolo[2,3-d]pyrimidine-2-carbonitrile (pyrrolopyrimidine inhibitor by modification of the P3 moieties); Homo sapiens [Irie 2008a]
- acetyl-Leu-Leu-Tyr-CHN2; Homo sapiens [Crawford 1988]
- acetyl-prolyl-leucyl-leucyl-leucinal; Rattus norvegicus [Ito 2009]
- acetyl-prolyl-prolyl-leucyl-leucyl-leucinal; Rattus norvegicus [Ito 2009]
- agathisflavone (noncompetitive inhibitor); Leishmania mexicana [de Sousa 2015]
- AgNO3; Cyprinus carpio [Aranishi 1997]
- alpha2 cysteine-proteinase inhibitor; Homo sapiens [Pagano 1984]

References:
[Crawford 1988] Crawford, C.; Mason, R.W.; Wikstrom, P.; Shaw, E. The design of peptidyldiazomethane inhibitors to distinguish between the cysteine proteinases calpain II, cathepsin L and cathepsin B (1988), Biochem. J., 253, 751-758.
[Pagano 1984] Pagano, M.; Esnard, F.; Engler, R.; Gauthier, F. Inhibition of human liver cathepsin L by alpha 2 cysteine-proteinase inhibitor and the low-Mr cysteine proteinase inhibitor from human serum (1984), Biochem. J., 220, 147-155.
[Aranishi 1997] Aranishi, F.; Ogata, H.; Hara, K.; Osatomi, K.; Ishihara, T.M. Purification and characterization of cathepsin L from hepatopancreas of carp Cyprinus carpio (1997), Comp. Biochem. Physiol. B, 118, 531-537.
[Kirschke 1977] Kirschke, H.; Langner, J.; Wiederanders, B.; Ansorge, S.; Bohley, P. Cathepsin L. A new proteinase from rat-liver lysosomes (1977), Eur. J. Biochem., 74, 293-301.
[Falgueyret 2001] Falgueyret, J.P.; Oballa, R.M.; Okamoto, O.; Wesolowski, G.; Aubin, Y.; Rydzewski, R.M.; Prasit, P.; Riendeau, D.; Rodan, S.B.; Percival, M.D. Novel, nonpeptidic cyanamides as potent and reversible inhibitors of human cathepsins K and L (2001), J. Med. Chem., 44, 94-104.
[Vicik 2006] Vicik, R.; Busemann, M.; Gelhaus, C.; Stiefl, N.; Scheiber, J.; Schmitz, W.; Schulz, F.; Mladenovic, M.; Engels, B.; Leippe, M.; Baumann, K.; Schirmeister, T. Aziridide-based inhibitors of cathepsin L: synthesis, inhibition activity, and docking studies (2006), ChemMedChem, 1, 1126-1141.
[Liu 2006b] Liu, H.; Yin, L.; Zhang, N.; Li, S.; Ma, C. Purification and characterization of cathepsin L from the muscle of silver carp (Hypophthalmichthys molitrix) (2006), J. Agric. Food Chem., 54, 9584-9591.
[Zheng 2008] Zheng, X.; Chu, F.; Mirkin, B.L.; Sudha, T.; Mousa, S.A.; Rebbaa, A. Role of the proteolytic hierarchy between cathepsin L, cathepsin D and caspase-3 in regulation of cellular susceptibility to apoptosis and autophagy (2008), Biochim. Biophys. Acta, 1783, 2294-2300.
[Myers 2008] Myers, M.C.; Shah, P.P.; Beavers, M.P.; Napper, A.D.; Diamond, S.L.; Smith, A.B.; Huryn, D.M. Design, synthesis, and evaluation of inhibitors of cathepsin L: Exploiting a unique thiocarbazate chemotype (2008), Bioorg. Med. Chem. Lett., 18, 3646-3651.
[Irie 2008a] Irie, O.; Ehara, T.; Iwasaki, A.; Yokokawa, F.; Sakaki, J.; Hirao, H.; Kanazawa, T.; Teno, N.; Horiuchi, M.; Umemura, I.; Gunji, H.; Masuya, K.; Hitomi, Y.; Iwasaki, G.; Nonomura, K.; Tanabe, K.; Fukaya, H.; Kosaka, T.; Snell, C.R.; Hallett, A. Discovery of selective and nonpeptidic cathepsin S inhibitors (2008), Bioorg. Med. Chem. Lett., 18, 3959-3962.
[Irie 2008b] Irie, O.; Yokokawa, F.; Ehara, T.; Iwasaki, A.; Iwaki, Y.; Hitomi, Y.; Konishi, K.; Kishida, M.; Toyao, A.; Masuya, K.; Gunji, H.; Sakaki, J.; Iwasaki, G.; Hirao, H.; Kanazawa, T.; Tanabe, K.; Kosaka, T.; Hart, T.W.; Hallett, A. 4-Amino-2-cyanopyrimidines: novel scaffold for nonpeptidic cathepsin S inhibitors (2008), Bioorg. Med. Chem. Lett., 18, 4642-4646.
[Irie 2008c] Irie, O.; Kosaka, T.; Kishida, M.; Sakaki, J.; Masuya, K.; Konishi, K.; Yokokawa, F.; Ehara, T.; Iwasaki, A.; Iwaki, Y.; Hitomi, Y.; Toyao, A.; Gunji, H.; Teno, N.; Iwasaki, G.; Hirao, H.; Kanazawa, T.; Tanabe, K.; Hiestand, P.C.; Malcangio, M.; Fox, A.J.; Bevan, S.J.; Yaqoob, M.; Culshaw, A.J.; Hart, T.W.; Hallet, A. Overcoming hERG issues for brain-penetrating cathepsin S inhibitors: 2-cyanopyrimidines. Part 2 (2008), Bioorg. Med. Chem. Lett., 18, 5280-5284.
[Ayesa 2009] Ayesa, S.; Lindquist, C.; Agback, T.; Benkestock, K.; Classon, B.; Henderson, I.; Hewitt, E.; Jansson, K.; Kallin, A.; Sheppard, D.; Samuelsson, B. Solid-phase parallel synthesis and SAR of 4-amidofuran-3-one inhibitors of cathepsin S: effect of sulfonamides P3 substituents on potency and selectivity (2009), Bioorg. Med. Chem., 17, 1307-1324.
[Zhu 2008a] Zhu, B.W.; Zhao, L.L.; Sun, L.M.; Li, D.M.; Murata, Y.; Yu, L.; Zhang, L. Purification and characterization of a cathepsin L-like enzyme from the body wall of the sea cucumber Stichopus japonicus (2008), Biosci. Biotechnol. Biochem., 72, 1430-1437.
[Ito 2009] Ito, H.; Watanabe, M.; Kim, Y.T.; Takahashi, K. Inhibition of rat liver cathepsins B and L by the peptide aldehyde benzyloxycarbonyl-leucyl-leucyl-leucinal and its analogues (2009), J. Enzyme Inhib. Med. Chem., 24, 279-286.
[Irie 2008d] Irie, O.; Kosaka, T.; Ehara, T.; Yokokawa, F.; Kanazawa, T.; Hirao, H.; Iwasaki, A.; Sakaki, J.; Teno, N.; Hitomi, Y.; Iwasaki, G.; Fukaya, H.; Nonomura, K.; Tanabe, K.; Koizumi, S.; Uchiyama, N.; Bevan, S.J.; Malcangio, M.; Gentry, C.; Fox, A.J.; Yaqoob, M.; Culshaw, A.J.; Allan Hallett, A.J. Discovery of orally bioavailable cathepsin S inhibitors for the reversal of neuropathic pain (2008), J. Med. Chem., 51, 5502-5505.
[Haecker 2009] Haecker, H.G.; Grundmann, F.; Lohr, F.; Ottersbach, P.A.; Zhou, J.; Schnakenburg, G.; Guetschow, M. 2-Amino- and 2-alkylthio-4H-3,1-benzothiazin-4-ones: synthesis, interconversion and enzyme inhibitory activities (2009), Molecules, 14, 378-402.
[Biswas 2008] Biswas, G.; Srinivasan, S.; Anandatheerthavarada, H.K.; Avadhani, N.G. Dioxin-mediated tumor progression through activation of mitochondria-to-nucleus stress signaling (2008), Proc. Natl. Acad. Sci. USA, 105, 186-191.
[Zheng 2009] Zheng, X.; Chu, F.; Chou, P.; Gallati, C.; Dier, U.; Mirkin, B.; Mousa, S.; Rebbaa, A. Cathepsin L inhibition suppresses drug resistance in vitro and in vivo: A putative mechanism (2009), Am. J. Physiol. Cell Physiol., 296, C65-C74.
[Asaad 2009] Asaad, N.; Bethel, P.A.; Coulson, M.D.; Dawson, J.E.; Ford, S.J.; Gerhardt, S.; Grist, M.; Hamlin, G.A.; James, M.J.; Jones, E.V.; Karoutchi, G.I.; Kenny, P.W.; Morley, A.D.; Oldham, K.; Rankine, N.; Ryan, D.; Wells, S.L.; Wood, L.; Augustin, M.; Krapp, S.; Simader, H.; Steinbacher, S. Dipeptidyl nitrile inhibitors of Cathepsin L (2009), Bioorg. Med. Chem. Lett., 19, 4280-4283.
[Kishore Kumar 2010] Kishore Kumar, G.D.; Chavarria, G.E.; Charlton-Sevcik, A.K.; Arispe, W.M.; Macdonough, M.T.; Strecker, T.E.; Chen, S.E.; Siim, B.G.; Chaplin, D.J.; Trawick, M.L.; Pinney, K.G. Design, synthesis, and biological evaluation of potent thiosemicarbazone based cathepsin L inhibitors (2010), Bioorg. Med. Chem. Lett., 20, 1415-1419.
[Lankelma 2010] Lankelma, J.M.; Voorend, D.M.; Barwari, T.; Koetsveld, J.; Van der Spek, A.H.; De Porto, A.P.; Van Rooijen, G.; Van Noorden, C.J. Cathepsin L, target in cancer treatment? (2010), Life Sci., 86, 225-233.
[Ramalho 2014] Ramalho, S.D.; De Sousa, L.R.; Nebo, L.; Maganhi, S.H.; Caracelli, I.; Zukerman-Schpector, J.; Lima, M.I.; Alves, M.F.; Da Silva, M.F.; Fernandes, J.B.; Vieira, P.C. Triterpenoids as novel natural inhibitors of human cathepsin L (2014), Chem. Biodivers., 11, 1354-1363.
[Wang 2013] Wang, Y.R.; Qin, S.; Han, R.; Wu, J.C.; Liang, Z.Q.; Qin, Z.H.; Wang, Y. Cathepsin L plays a role in quinolinic acid-induced NF-?b activation and excitotoxicity in rat striatal neurons (2013), PLoS ONE, 8, e75702.
[Dana 2019] Dana, D.; Garcia, J.; Bhuiyan, A.I.; Rathod, P.; Joo, L.; Novoa, D.A.; Paroly, S.; Fath, K.R.; Chang, E.J.; Pathak, S.K. Cell penetrable, clickable and tagless activity-based probe of human cathepsin L (2019), Bioorg. Chem., 85, 505-514 .
[Parker 2015] Parker, E.N.; Song, J.; Kishore Kumar, G.D.; Odutola, S.O.; Chavarria, G.E.; Charlton-Sevcik, A.K.; Strecker, T.E.; Barnes, A.L.; Sudhan, D.R.; Wittenborn, T.R.; Siemann, D.W.; Horsman, M.R.; Chaplin, D.J.; Trawick, M.L.; Pinney, K.G. Synthesis and biochemical evaluation of benzoylbenzophenone thiosemicarbazone analogues as potent and selective inhibitors of cathepsin L (2015), Bioorg. Med. Chem., 23, 6974-6992 .
[Jefferson 2016] Jefferson, T.; McShan, D.; Warfield, J.; Ogungbe, I.V. Screening and identification of inhibitors of Trypanosoma brucei cathepsin L with antitrypanosomal activity (2016), Chem. Biol. Drug Des., 87, 154-158 .
[de Sousa 2015] de Sousa, L.R.; Wu, H.; Nebo, L.; Fernandes, J.B.; da Silva, M.F.; Kiefer, W.; Schirmeister, T.; Vieira, P.C. Natural products as inhibitors of recombinant cathepsin L of Leishmania mexicana (2015), Exp. Parasitol., 156, 42-48 .
[Hernandez Alvarez 2015] Hernandez Alvarez, L.; Naranjo Feliciano, D.; Hernandez Gonzalez, J.E.; de Oliveira Soares, R.O.; Barreto Gomes, D.E.; Pascutti, P.G. Insights into the Interactions of Fasciola hepatica cathepsin L3 with a substrate and potential novel inhibitors through in silico approaches (2015), PLoS Negl. Trop. Dis., 9, e0003759 .